Pathway: dimethylallyl diphosphate biosynthesis
Organism: Alcanivorax borkumensis (strain ATCC 700651 / DSM 11573 / NCIMB 13689 / SK2)

Class: Isoprenoid biosynthesis

Sub-pathway: dimethylallyl diphosphate from (2E)-4-hydroxy-3-methylbutenyl diphosphate
Step 1 of 1: 4-hydroxy-3-methylbut-2-enyl diphosphate reductase, gene ispH (ABO_0462), UniProt Q0VSD8, EC 1.17.7.4
  isopentenyl diphosphate + 2 oxidized [2Fe-2S]-[ferredoxin] + H2O = (2E)-4-hydroxy-3-methylbut-2-enyl diphosphate + 2 reduced [2Fe-2S]-[ferredoxin] + 2 H(+) [RHEA:24488]
  dimethylallyl diphosphate + 2 oxidized [2Fe-2S]-[ferredoxin] + H2O = (2E)-4-hydroxy-3-methylbut-2-enyl diphosphate + 2 reduced [2Fe-2S]-[ferredoxin] + 2 H(+) [RHEA:24825]
  Cofactors: [4Fe-4S] cluster
  Evidence for the pathway: by sequence model
